Acid ceramidase (gene ASAH1, UniProt Q13510, HMDBP01084, locus 8p22); also called AC, Acid ceramidase subunit alpha, Acid ceramidase subunit beta, Acylsphingosine deacylase, N-acylsphingosine amidohydrolase, PHP32, Putative 32 kDa heart protein, ACDase, Acid CDase

Organism: Homo sapiens
Type: enzyme
EC: 3.5.1.23, 3.5.1.109, 3.5.1.-
Location: Lysosome
General function: Involved in lipid metabolic process
Specific function: Hydrolyzes the sphingolipid ceramide into sphingosine and free fatty acid.
Domains: CBAH (PF02275)

Reactions
N-acylsphingosine + Water = a carboxylate + Sphingosine (experimental data)
N-Acylsphingosine + Water = Fatty acid + Sphingosine (experimental data; R01494)

Pathways
Lysosome (map04142); sphingolipid metabolism

Associated metabolites
Cer(d18:1/18:0); Cer(d18:1/12:0); Cer(d18:1/24:0); Cer(d18:1/16:0); Cer(d18:1/22:0); Cer(d18:1/25:0); Cer(d18:1/20:0); Cer(d18:1/26:0); Cer(d18:1/18:1(9Z)); Sphingosine; Cer(d18:1/24:1(15Z)); Cer(d18:1/23:0); Dihydroceramide; Cer(t18:0/16:0); Cer(d18:0/12:0); Cer(d18:0/14:0); Cer(d18:0/16:0); Cer(d18:0/18:0); Cer(d18:0/18:1(11Z)); Cer(d18:0/18:1(9Z)); Cer(d18:0/20:0); Cer(d18:0/22:0); Cer(d18:0/22:1(13Z)); Cer(d18:0/23:0); Cer(d18:0/24:0); Cer(d18:0/24:1(15Z)); Cer(d18:0/25:0); Cer(d18:0/26:0); Cer(d18:0/26:1(17Z)); Cer(d18:1/14:0); Cer(d18:1/18:1(11Z)); Cer(d18:1/22:1(13Z)); Tridecanoic acid; Myristic acid; Palmitic acid; Heptadecanoyl CoA; Stearic acid; Arachidonic acid; Arachidic acid; 3-O-Sulfogalactosylceramide (d18:1/24:0); Galabiosylceramide (d18:1/9Z-18:1); Galabiosylceramide (d18:1/16:0); Galabiosylceramide (d18:1/18:0); Galabiosylceramide (d18:1/20:0); Galabiosylceramide (d18:1/22:0); Galabiosylceramide (d18:1/24:1(15Z)); Galabiosylceramide (d18:1/26:1(17Z)); Galabiosylceramide (d18:1/26:0); Galabiosylceramide (d18:1/24:0); Galabiosylceramide (d18:1/25:0); LacCer(d18:1/12:0); LacCer(d18:1/24:1(15Z)); LacCer(d18:1/26:1(17Z)); LacCer(d18:1/26:0); LacCer(d18:1/25:0); Trihexosylceramide (d18:1/12:0); Trihexosylceramide (d18:1/9Z-18:1); Trihexosylceramide (d18:1/16:0); Trihexosylceramide (d18:1/18:0); Trihexosylceramide (d18:1/20:0); Trihexosylceramide (d18:1/22:0); Trihexosylceramide (d18:1/24:1(15Z)); Trihexosylceramide (d18:1/26:1(17Z)); Trihexosylceramide (d18:1/24:0); Trihexosylceramide (d18:1/25:0); Tetrahexosylceramide (d18:1/12:0); Tetrahexosylceramide (d18:1/9Z-18:1); Tetrahexosylceramide (d18:1/16:0); Tetrahexosylceramide (d18:1/18:0); Tetrahexosylceramide (d18:1/20:0); Tetrahexosylceramide (d18:1/22:0); Tetrahexosylceramide (d18:1/24:1(15Z)); Tetrahexosylceramide (d18:1/26:1(17Z)); Tetrahexosylceramide (d18:1/26:0); Tetrahexosylceramide (d18:1/24:0); Tetrahexosylceramide (d18:1/25:0); GlcCer(d18:1/12:0); GlcCer(d18:1/9Z-18:1); GlcCer(d18:1/16:0); GlcCer(d18:1/18:0); GlcCer(d18:1/20:0); GlcCer(d18:1/22:0); GlcCer(d18:1/24:1(15Z)); GlcCer(d18:1/26:1(17Z)); GlcCer(d18:1/26:0); GlcCer(d18:1/24:0); GlcCer(d18:1/25:0); LacCer(d18:1/16:0); Galactosylceramide (d18:1/16:0); Galactosylceramide (d18:1/18:0); Galactosylceramide (d18:1/20:0); Galactosylceramide (d18:1/22:0); Galactosylceramide (d18:1/24:1(15Z)); Galactosylceramide (d18:1/26:1(17Z)); Galactosylceramide (d18:1/18:1(9Z)); LacCer(d18:1/18:0); Lactosyceramide (d18:1/18:1(9Z)); LacCer(d18:1/22:0); LacCer(d18:1/24:0); Inositol-P-ceramide; Mannosyl-diinositol-phosphorylceramide; Mannosyl-inositol-phosphorylceramide; 3-O-Sulfogalactosylceramide (d18:1/12:0); 3-O-Sulfogalactosylceramide (d18:1/14:0); 3-O-Sulfogalactosylceramide (d18:1/16:0); 3-O-Sulfogalactosylceramide (d18:1/18:0); 3-O-Sulfogalactosylceramide (d18:1/20:0); 3-O-Sulfogalactosylceramide (d18:1/22:0); 3-O-Sulfogalactosylceramide (d18:1/18:1(9Z)); 3-O-Sulfogalactosylceramide (d18:1/24:1(15Z)); 3-O-Sulfogalactosylceramide (d18:1/26:1(17Z)); Galactosylceramide (d18:1/12:0); Galactosylceramide (d18:1/14:0); Heptadecanoic acid; Pentadecanoic acid; Sphinganine; Water; Phytosphingosine

Gene Ontology
Biological process: glycosphingolipid metabolic process; response to organic substance; lung development; ceramide metabolic process; phospholipid metabolic process; small molecule metabolic process; cell death
Cellular component: lysosomal lumen
Component: intracellular membrane-bounded organelle; membrane-bounded organelle; organelle; vacuole; lytic vacuole; lysosome
Molecular function: ceramidase activity
Process: metabolic process; primary metabolic process; lipid metabolic process

References
PMID 19159218, PMID 15489334, PMID 16335952, PMID 16421571, PMID 12754519, PMID 16263699, PMID 8955159, PMID 10993717, PMID 10610716, PMID 7744740, PMID 11241842, PMID 12638942, PMID 16951918